CPR6 (SGD:S000004206)
GO-CAM causal activity model. Organism: Saccharomyces cerevisiae S288C.

Annotated activities:
- CPR6 acts in protein refolding [direct assay: PMID 10942767]
- CPR6 acts in protein folding [direct assay: PMID 9927435]
- CPR6 has obsolete unfolded protein binding [direct assay: PMID 10942767]
- CPR6 has peptidyl-prolyl cis-trans isomerase activity [direct assay: PMID 9191025]
- CPR6 has ribosome binding [direct assay: PMID 25380751]
Other statements:
- CPR6 (located in cytoplasm) [high throughput direct assay: PMID 14562095]